MNXR181069: alcohol dehydrogenase [NAD(P)+]

Reaction: NADH (MNXM10) + (+)-artemisinic aldehyde (MNXM8320) = (2E,6E)-farnesol (MNXM727075) + NAD(+) (MNXM8)
Not balanced or not checked.
Compounds:
- NADH (MNXM10; chebi:57945), C21H27N7O14P2, charge -2, SMILES NC(=O)C1=CN([C@@H]2O[C@H](COP(=O)([O-])OP(=O)([O-])OC[C@H]3O[C@@H](N4C=NC5=C4N=CN=C5N)[C@H](O)[C@@H]3O)[C@@H](O)[C@H]2O)C=CC1
- (+)-artemisinic aldehyde (MNXM8320; chebi:64688), C15H22O, charge 0, SMILES C=C(C=O)[C@@H]1CC[C@@H](C)[C@@H]2CCC(C)=C[C@@H]21
- (2E,6E)-farnesol (MNXM727075; chebi:16619), C15H26O, charge 0, SMILES CC(C)=CCC/C(C)=C/CC/C(C)=C/CO
- NAD(+) (MNXM8; chebi:57540), C21H26N7O14P2, charge -1, SMILES NC(=O)C1=CC=C[N+]([C@@H]2O[C@H](COP(=O)([O-])OP(=O)([O-])OC[C@H]3O[C@@H](N4C=NC5=C4N=CN=C5N)[C@H](O)[C@@H]3O)[C@@H](O)[C@H]2O)=C1
EC numbers: 1.1.1.71 (alcohol dehydrogenase [NAD(P)(+)])

The same reaction in each source database:
- ModelSEED rxn35733 (alcohol dehydrogenase [NAD(P)+]; ALCOHOL-DEHYDROGENASE-NADP+-RXN.c.metaexp.2-TRANS6-TRANS-FARNESOL_CPD-7557_NAD_NADH; alcohol dehydrogenase [NAD(P)]; alcohol:NAD(P)+ oxidoreductase; aldehyde reductase (NADPH/NADH); retinal reductase): NAD + 2-trans,6-trans-Farnesol = NADH + 3 H+ + artemisinic aldehyde
